A biosynthetic gene cluster
Organism: Dickeya chrysanthemi (NCBI taxon 556)
Biosynthetic class: NRPS, Type I
Locus: JAFCAF010000006.1, positions 24998-48229
Annotation: completeness unknown, quality questionable.

Genes, in cluster order
dhbA (JJO56_07665, MBX9445640.1; 252 aa, - strand): 2,3-dihydro-2,3-dihydroxybenzoate dehydrogenase. predicted role: biosynthetic; domain order PKS_KR; EC 1.3.1.28
JJO56_07670 (MBX9445641.1; 291 aa, - strand): isochorismatase. predicted role: biosynthetic, additional; domain order PP-binding
JJO56_07675 (MBX9445642.1; 542 aa, - strand): (2,3-dihydroxybenzoyl)adenylate synthase. predicted role: biosynthetic, additional; domain order AMP-binding; EC 2.7.7.58
JJO56_07680 (MBX9445643.1; 395 aa, - strand): isochorismate synthase. predicted role: biosynthetic; domains EntC; EC 5.4.4.2
JJO56_07685 (MBX9445644.1; 736 aa, - strand): TonB-dependent siderophore receptor. predicted role: transport
fes (JJO56_07690, MBX9445645.1; 430 aa, + strand): enterochelin esterase. predicted role: biosynthetic, additional; EC 3.1.1.-
JJO56_07695 (MBX9445646.1; 72 aa, + strand): MbtH family protein. predicted role: biosynthetic, additional
JJO56_07700 (MBX9445647.1; 2838 aa, + strand): amino acid adenylation domain-containing protein. predicted role: biosynthetic; domain order Condensation_Starter - AMP-binding - PCP - Epimerization - TIGR01720 - Condensation_DCL - AMP-binding - PCP - Thioesterase
JJO56_07705 (MBX9445648.1; 265 aa, - strand): ABC transporter ATP-binding protein. predicted role: transport
fepG (JJO56_07710, MBX9445649.1; 344 aa, - strand): iron-enterobactin ABC transporter permease. predicted role: transport
fepD (JJO56_07715, MBX9445650.1; 358 aa, - strand): Fe(3+)-siderophore ABC transporter permease. predicted role: transport
entS (JJO56_07720, MBX9445651.1; 424 aa, + strand): enterobactin transporter EntS. predicted role: transport
fepB (JJO56_07725, MBX9445652.1; 348 aa, - strand): Fe2+-enterobactin ABC transporter substrate-binding protein. predicted role: transport

References: PMID 34603680

This cluster makes trichrysobactin, cyclic trichrysobactin, chrysobactin, dichrysobactin (MIBiG BGC0002414).

Compounds
trichrysobactin: SMILES C1[C@@H](C(=O)OC[C@@H](C(=O)OC[C@@H](C(=O)O1)NC(=O)[C@@H](CCCCN)NC(=O)C2=C(C(=CC=C2)O)O)NC(=O)[C@@H](CCCCN)NC(=O)C3=C(C(=CC=C3)O)O)NC(=O)[C@@H](CCCCN)NC(=O)C4=C(C(=CC=C4)O)O; database ids npatlas:NPA009364
cyclic trichrysobactin: SMILES C1[C@@H](C(=O)OC[C@@H](C(=O)OC[C@@H](C(=O)O1)NC(=O)[C@@H](CCCCN)NC(=O)C2=C(C(=CC=C2)O)O)NC(=O)[C@@H](CCCCN)NC(=O)C3=C(C(=CC=C3)O)O)NC(=O)[C@@H](CCCCN)NC(=O)C4=C(C(=CC=C4)O)O; database ids npatlas:NPA009364
chrysobactin: SMILES C1=CC(=C(C(=C1)O)O)C(=O)N[C@H](CCCCN)C(=O)N[C@@H](CO)C(=O)O; database ids npatlas:NPA009561
dichrysobactin: SMILES C1=CC(=C(C(=C1)O)O)C(=O)N[C@H](CCCCN)C(=O)N[C@@H](CO)C(=O)OC[C@@H](C(=O)O)NC(=O)[C@@H](CCCCN)NC(=O)C2=C(C(=CC=C2)O)O; database ids npatlas:NPA009580